# ribosomal processing cysteine protease Prp
KEGG ortholog K07584
Symbol: prp
EC: 3.4.22.-

Functional classification
* KEGG Orthology (KO) > Not Included in Pathway or Brite > Poorly characterized > Function unknown

Genes in model organisms
* Bacillus subtilis subsp. subtilis 168: ysxB

Cross-references
* COG: COG2868
